Flutamide
Sus scrofa, Comparative Toxicogenomics Database, MeSH D005485

Flutamide affects the expression of mRNA:
- GJA1 (PMID 20961722)
